Chorismate biosynthesis in Clostridium botulinum (strain Kyoto / Type A2)

Class: Metabolic intermediate biosynthesis

Sub-pathway: chorismate from D-erythrose 4-phosphate and phosphoenolpyruvate
Step 3 of 7: 3-dehydroquinate dehydratase, gene aroQ (CLM_2115), UniProt C1FPC5, EC 4.2.1.10
  3-dehydroquinate = 3-dehydroshikimate + H2O [RHEA:21096]
  Function: Catalyzes a trans-dehydration via an enolate intermediate.
  Evidence for the pathway: by sequence model
Step 4 of 7: Shikimate dehydrogenase (NADP(+)), gene aroE (CLM_2844), UniProt C1FSW2, EC 1.1.1.25
  shikimate + NADP(+) = 3-dehydroshikimate + NADPH + H(+) [RHEA:17737]
  Function: Involved in the biosynthesis of the chorismate, which leads to the biosynthesis of aromatic amino acids. Catalyzes the reversible NADPH linked reduction of 3-dehydroshikimate (DHSA) to yield shikimate (SA).
  Evidence for the pathway: by sequence model
Step 5 of 7: Shikimate kinase, gene aroK (CLM_2116), UniProt C1FPC6, EC 2.7.1.71
  shikimate + ATP = 3-phosphoshikimate + ADP + H(+) [RHEA:13121]
  Cofactors: Mg(2+)
  Location: Cytoplasm
  Evidence for the pathway: by sequence model
